Leptin in the male reproductive system
The role of leptin in the male reproductive system. Melek Obaideen, et al. J Turk Ger Gynecol Assoc. 2024 Dec;25(4). PMC11632632, F4

Excess leptin leads to increased ROS via the PI3K/AKT signaling pathway ROS: Reactive oxygen species, PI3K: Phosphoinositide 3-kinases, HTRA2: High-temperature requirement-A2, AIF: Apoptosis-inducing factor

Automatic matches of the figure's words to Homo sapiens gene names (unchecked): PIK3CA, PIK3CB, PIK3CD, PIK3CG, PIK3R3, PIK3R4, PIK3R5, PIK3R6, PIK3R1, PIK3R2, HTRA2, BAX, BAK1, AIFM1
